Ribostamycin Drug Metabolism Action Pathway (PW145536)

Organism: Homo sapiens
Category: Drug Action

Compounds and other labels in the diagram:
Ribostamycin